aluminum phosphate
Mus musculus, Comparative Toxicogenomics Database, MeSH C012714

Interactions in context:
- aluminum phosphate inhibits the reaction [K-12 lipopolysaccharide results in increased secretion of CXCL10 protein] (PMID 17404311)
- MYD88 protein affects the reaction [aluminum phosphate inhibits the reaction [K-12 lipopolysaccharide results in increased secretion of CXCL10 protein]] (PMID 17404311)
- [K-12 lipopolysaccharide co-treated with aluminum phosphate] results in increased secretion of IL1B protein modified form (PMID 17404311)
- MYD88 protein affects the reaction [[K-12 lipopolysaccharide co-treated with aluminum phosphate] results in increased secretion of IL1B protein modified form] (PMID 17404311)
- [K-12 lipopolysaccharide co-treated with aluminum phosphate] results in increased secretion of IL6 protein (PMID 17404311)
- MYD88 protein affects the reaction [[K-12 lipopolysaccharide co-treated with aluminum phosphate] results in increased secretion of IL6 protein] (PMID 17404311)
